Organism: Petrotoga mobilis (strain DSM 10674 / SJ95)

Member: 8-amino-7-oxononanoate synthase, gene Pmob_1549, UniProt A9BGL0, EC 2.3.1.47
  6-carboxyhexanoyl-[ACP] + L-alanine + H(+) = (8S)-8-amino-7-oxononanoate + holo-[ACP] + CO2 [RHEA:42288]
  Cofactors: pyridoxal 5'-phosphate

Pathway: biotin biosynthesis (cofactor biosynthesis) in Petrotoga mobilis (strain DSM 10674 / SJ95).
